iSbBS512_1146: Glycerophospholipid Metabolism (part 1 of 2)
Organism: Shigella boydii CDC 3083-94
239 reactions and 23 genes.

- Dodecanoyl-ACP (n-C12:0ACP) + H+ + Phosphate -> Acyl carrier protein + Dodecanoly-phosphate (n-C12:0) in the cytosol. Acyl-(acyl carrier protein):phosphate acyltransferase (C12:0), encoded by acpP and plsX.
- Dodecanoly-phosphate (n-C12:0) + Glycerol 3-phosphate -> 1-dodecanoyl-sn-glycerol 3-phosphate + H+ + Phosphate in the cytosol. Acyl-phosphate:glycerol-3-phosphate acyltransferase (C12:0), encoded by SbBS512_E3490.
- 1-dodecanoyl-sn-glycerol 3-phosphate + Dodecanoyl-ACP (n-C12:0ACP) -> Acyl carrier protein + 1,2-didodecanoyl-sn-glycerol 3-phosphate in the cytosol. 1-tetradecanoyl-sn-glycerol 3-phosphate O-acyltransferase (n-C12:0) (EC 2.3.1.51), encoded by plsC.
- CTP + H+ + 1,2-didodecanoyl-sn-glycerol 3-phosphate -> CDP-1,2-didodecanoylglycerol + Diphosphate in the cytosol. CDP-diacylglycerol synthetase (n-C12:0) (EC 2.7.7.41), encoded by cdsA1.
- CDP-1,2-didodecanoylglycerol + Glycerol 3-phosphate -> CMP + H+ + Phosphatidylglycerophosphate (didodecanoyl, n-C12:0) in the cytosol. Phosphatidylglycerol synthase (n-C12:0) (EC 2.7.8.5), encoded by pgsA.
- H2O + Phosphatidylglycerophosphate (didodecanoyl, n-C12:0) -> Phosphatidylglycerol (didodecanoyl, n-C12:0) + Phosphate in the cytosol. Phosphatidylglycerol phosphate phosphatase (n-C14:0) (EC 3.1.3.27), encoded by pgpB or pgpA.
- 2-Acyl-sn-glycero-3-phosphoethanolamine (n-C12:0) + Phosphatidylglycerol (didodecanoyl, n-C12:0) -> Acyl phosphatidylglycerol (n-C12:0) + Sn-Glycero-3-phosphoethanolamine in the cytosol. Lysophospholipase L2 (acyltransferase, 2-acyl-glycerophosphoethanolamine, n-C12:0), encoded by pldB.
- Sn-Glycero-3-phosphoethanolamine + H2O -> Ethanolamine + Glycerol 3-phosphate + H+ in the cytosol. Glycerophosphodiester phosphodiesterase (Glycerophosphoethanolamine) (EC 3.1.4.46, 3.1.4.2), encoded by SbBS512_E3875.
- Glycerol 3-phosphate + Tetradecanoyl-phosphate (n-C14:0) -> 1-tetradecanoyl-sn-glycerol 3-phosphate + H+ + Phosphate in the cytosol. Acyl-phosphate:glycerol-3-phosphate acyltransferase (C14:0), encoded by SbBS512_E3490.
- 1-tetradecanoyl-sn-glycerol 3-phosphate + Myristoyl-ACP (n-C14:0ACP) -> Acyl carrier protein + 1,2-ditetradecanoyl-sn-glycerol 3-phosphate in the cytosol. 1-tetradecanoyl-sn-glycerol 3-phosphate O-acyltransferase (n-C14:0) (EC 2.3.1.51), encoded by plsC.
- CTP + H+ + 1,2-ditetradecanoyl-sn-glycerol 3-phosphate -> CDP-1,2-ditetradecanoylglycerol + Diphosphate in the cytosol. CDP-diacylglycerol synthetase (n-C14:0) (EC 2.7.7.41), encoded by cdsA1.
- CDP-1,2-ditetradecanoylglycerol + Glycerol 3-phosphate -> CMP + H+ + Phosphatidylglycerophosphate (ditetradecanoyl, n-C14:0) in the cytosol. Phosphatidylglycerol synthase (n-C14:0), encoded by pgsA.
- H2O + Phosphatidylglycerophosphate (ditetradecanoyl, n-C14:0) -> Phosphatidylglycerol (ditetradecanoyl, n-C14:0) + Phosphate in the cytosol. Phosphatidylglycerol phosphate phosphatase (n-C14:0), encoded by pgpB or pgpA.
- 2-Acyl-sn-glycero-3-phosphoglycerol (n-C14:0) + Phosphatidylglycerol (ditetradecanoyl, n-C14:0) -> Acyl phosphatidylglycerol (n-C14:0) + Glycerophosphoglycerol in the cytosol. Lysophospholipase L2 (acyltransferase, 2-acyl-glycerophosphoglycerol, n-C14:0), encoded by pldB.
- Glycerophosphoglycerol + H2O -> Glycerol 3-phosphate + Glycerol + H+ in the cytosol. Glycerophosphodiester phosphodiesterase (Glycerophosphoglycerol) (EC 3.1.4.46), encoded by SbBS512_E3875.
- Glycerol 3-phosphate + Tetradecanoyl-phosphate (n-C14:1) -> 1-tetradec-7-enoyl-sn-glycerol 3-phosphate + H+ + Phosphate in the cytosol. Acyl-phosphate:glycerol-3-phosphate acyltransferase (C14:1), encoded by SbBS512_E3490.
- 1-tetradec-7-enoyl-sn-glycerol 3-phosphate + Cis-tetradec-7-enoyl-[acyl-carrier protein] (n-C14:1) -> Acyl carrier protein + 1,2-ditetradec-7-enoyl-sn-glycerol 3-phosphate in the cytosol. 1-tetradec-7-enoyl-sn-glycerol 3-phosphate O-acyltransferase (n-C14:1) (EC 2.3.1.51), encoded by plsC.
- CTP + H+ + 1,2-ditetradec-7-enoyl-sn-glycerol 3-phosphate -> CDP-1,2-ditetradec-7-enoylglycerol + Diphosphate in the cytosol. CDP-diacylglycerol synthetase (n-C14:1) (EC 2.7.7.41), encoded by cdsA1.
- CDP-1,2-ditetradec-7-enoylglycerol + Glycerol 3-phosphate -> CMP + H+ + Phosphatidylglycerophosphate (ditetradec-7-enoyl, n-C14:1) in the cytosol. Phosphatidylglycerol synthase (n-C14:1), encoded by pgsA.
- H2O + Phosphatidylglycerophosphate (ditetradec-7-enoyl, n-C14:1) -> Phosphatidylglycerol (ditetradec-7-enoyl, n-C14:1) + Phosphate in the cytosol. Phosphatidylglycerol phosphate phosphatase (n-C14:1), encoded by pgpB or pgpA.
- 2-Acyl-sn-glycero-3-phosphoglycerol (n-C14:1) + Phosphatidylglycerol (ditetradec-7-enoyl, n-C14:1) -> Acyl phosphatidylglycerol (n-C14:1) + Glycerophosphoglycerol in the cytosol. Lysophospholipase L2 (acyltransferase, 2-acyl-glycerophosphoglycerol, n-C14:1), encoded by pldB.
- 2-Acyl-sn-glycero-3-phosphoethanolamine (n-C14:1) + Phosphatidylglycerol (ditetradec-7-enoyl, n-C14:1) -> Acyl phosphatidylglycerol (n-C14:1) + Sn-Glycero-3-phosphoethanolamine in the cytosol. Lysophospholipase L2 (acyltransferase, 2-acyl-glycerophosphoethanolamine, n-C14:1), encoded by pldB.
- CDP-1,2-ditetradec-7-enoylglycerol + L-Serine -> CMP + H+ + Phosphatidylserine (ditetradec-7-enoyl, n-C14:1) in the cytosol. Phosphatidylserine syntase (n-C14:1), encoded by pssA.
- H+ + Phosphatidylserine (ditetradec-7-enoyl, n-C14:1) -> CO2 + Phosphatidylethanolamine (ditetradec-7-enoyl, n-C14:1) in the cytosol. Phosphatidylserine decarboxylase (n-C14:1), encoded by psd.
- H2O + 1,2-ditetradec-7-enoyl-sn-glycerol 3-phosphate -> 1,2-Diacyl-sn-glycerol (ditetradec-7-enoyl, n-C14:1) + Phosphate in the cytosol. Phosphatidate phosphatase (n-C14:1), encoded by pgpB.
- 1,2-Diacyl-sn-glycerol (ditetradec-7-enoyl, n-C14:1) + ATP -> ADP + H+ + 1,2-ditetradec-7-enoyl-sn-glycerol 3-phosphate in the cytosol. Diacylglycerol kinase (n-C14:1), encoded by dgkA.
- Glycerol 3-phosphate + Hexadecanoyl-phosphate (n-C16:0) -> 1-hexadecanoyl-sn-glycerol 3-phosphate + H+ + Phosphate in the cytosol. Acyl-phosphate:glycerol-3-phosphate acyltransferase (C16:0), encoded by SbBS512_E3490.
- 1-hexadecanoyl-sn-glycerol 3-phosphate + Palmitoyl-ACP (n-C16:0ACP) -> Acyl carrier protein + 1,2-dihexadecanoyl-sn-glycerol 3-phosphate in the cytosol. 1-hexadecanoyl-sn-glycerol 3-phosphate O-acyltransferase (n-C16:0) (EC 2.3.1.51), encoded by plsC.
- CTP + H+ + 1,2-dihexadecanoyl-sn-glycerol 3-phosphate -> CDP-1,2-dihexadecanoylglycerol + Diphosphate in the cytosol. CDP-diacylglycerol synthetase (n-C16:0) (EC 2.7.7.41), encoded by cdsA1.
- CDP-1,2-dihexadecanoylglycerol + Glycerol 3-phosphate -> CMP + H+ + Phosphatidylglycerophosphate (dihexadecanoyl, n-C16:0) in the cytosol. Phosphatidylglycerol synthase (n-C16:0) (EC 2.7.8.5), encoded by pgsA.
- H2O + Phosphatidylglycerophosphate (dihexadecanoyl, n-C16:0) -> Phosphatidylglycerol (dihexadecanoyl, n-C16:0) + Phosphate in the cytosol. Phosphatidylglycerol phosphate phosphatase (n-C16:0) (EC 3.1.3.27), encoded by pgpA or pgpB.
- 2-Acyl-sn-glycero-3-phosphoglycerol (n-C16:0) + Phosphatidylglycerol (dihexadecanoyl, n-C16:0) -> Acyl phosphatidylglycerol (n-C16:0) + Glycerophosphoglycerol in the cytosol. Lysophospholipase L2 (acyltransferase, 2-acyl-glycerophosphoglycerol, n-C16:0), encoded by pldB.
- 2-Acyl-sn-glycero-3-phosphoethanolamine (n-C16:0) + Phosphatidylglycerol (dihexadecanoyl, n-C16:0) -> Acyl phosphatidylglycerol (n-C16:0) + Sn-Glycero-3-phosphoethanolamine in the cytosol. Lysophospholipase L2 (acyltransferase, 2-acyl-glycerophosphoethanolamine, n-C16:0), encoded by pldB.
- CDP-1,2-dihexadecanoylglycerol + L-Serine -> CMP + H+ + Phosphatidylserine (dihexadecanoyl, n-C16:0) in the cytosol. Phosphatidylserine syntase (n-C16:0) (EC 2.7.8.8), encoded by pssA.
- H+ + Phosphatidylserine (dihexadecanoyl, n-C16:0) -> CO2 + Phosphatidylethanolamine (dihexadecanoyl, n-C16:0) in the cytosol. Phosphatidylserine decarboxylase (n-C16:0) (EC 4.1.1.65), encoded by psd.
- H2O + 1,2-dihexadecanoyl-sn-glycerol 3-phosphate -> 1,2-Diacyl-sn-glycerol (dihexadecanoyl, n-C16:0) + Phosphate in the cytosol. Phosphatidate phosphatase (n-C16:0) (EC 3.1.3.4), encoded by pgpB.
- 1,2-Diacyl-sn-glycerol (dihexadecanoyl, n-C16:0) + ATP -> ADP + H+ + 1,2-dihexadecanoyl-sn-glycerol 3-phosphate in the cytosol. Diacylglycerol kinase (n-C16:0) (EC 2.7.1.107), encoded by dgkA.
- Glycerol 3-phosphate + Hexadecanoyl-phosphate (n-C16:1) -> 1-hexadec-9-enoyl-sn-glycerol 3-phosphate + H+ + Phosphate in the cytosol. Acyl-phosphate:glycerol-3-phosphate acyltransferase (C16:1), encoded by SbBS512_E3490.
- 1-hexadec-9-enoyl-sn-glycerol 3-phosphate + Cis-hexadec-9-enoyl-[acyl-carrier protein] (n-C16:1) -> Acyl carrier protein + 1,2-dihexadec-9-enoyl-sn-glycerol 3-phosphate in the cytosol. 1-hexadec-7-enoyl-sn-glycerol 3-phosphate O-acyltransferase (n-C16:1) (EC 2.3.1.51), encoded by plsC.
- CTP + H+ + 1,2-dihexadec-9-enoyl-sn-glycerol 3-phosphate -> CDP-1,2-dihexadec-9-enoylglycerol + Diphosphate in the cytosol. CDP-diacylglycerol synthetase (n-C16:1) (EC 2.7.7.41), encoded by cdsA1.
- CDP-1,2-dihexadec-9-enoylglycerol + Glycerol 3-phosphate -> CMP + H+ + Phosphatidylglycerophosphate (dihexadec-9-enoyl, n-C16:1) in the cytosol. Phosphatidylglycerol synthase (n-C16:1) (EC 2.7.8.5), encoded by pgsA.
- H2O + Phosphatidylglycerophosphate (dihexadec-9-enoyl, n-C16:1) -> Phosphatidylglycerol (dihexadec-9-enoyl, n-C16:1) + Phosphate in the cytosol. Phosphatidylglycerol phosphate phosphatase (n-C16:1) (EC 3.1.3.27), encoded by pgpB or pgpA.
- 2 S-Adenosyl-L-methionine + Phosphatidylglycerol (dihexadec-9-enoyl, n-C16:1) -> 2 S-Adenosyl-L-homocysteine + Cyclopropane phosphatidylglycerol (dihexadec-9,10-cyclo-anoyl, n-C16:0 cyclo) + 2 H+ in the cytosol. Cyclopropane fatty acid synthase (Phosphatidylglycerol, n-C16:0) (EC 2.1.1.79), encoded by cfa.
- 2-Acyl-sn-glycero-3-phosphoglycerol (n-C16:1) + Phosphatidylglycerol (dihexadec-9-enoyl, n-C16:1) -> Acyl phosphatidylglycerol (n-C16:1) + Glycerophosphoglycerol in the cytosol. Lysophospholipase L2 (acyltransferase, 2-acyl-glycerophosphoglycerol, n-C16:1), encoded by pldB.
- 2-Acyl-sn-glycero-3-phosphoethanolamine (n-C16:1) + Phosphatidylglycerol (dihexadec-9-enoyl, n-C16:1) -> Acyl phosphatidylglycerol (n-C16:1) + Sn-Glycero-3-phosphoethanolamine in the cytosol. Lysophospholipase L2 (acyltransferase, 2-acyl-glycerophosphoethanolamine, n-C16:1), encoded by pldB.
- CDP-1,2-dihexadec-9-enoylglycerol + L-Serine -> CMP + H+ + Phosphatidylserine (dihexadec-9-enoyl, n-C16:1) in the cytosol. Phosphatidylserine syntase (n-C16:1) (EC 2.7.8.8), encoded by pssA.
- H+ + Phosphatidylserine (dihexadec-9-enoyl, n-C16:1) -> CO2 + Phosphatidylethanolamine (dihexadec-9enoyl, n-C16:1) in the cytosol. Phosphatidylserine decarboxylase (n-C16:1) (EC 4.1.1.65), encoded by psd.
- 2 S-Adenosyl-L-methionine + Phosphatidylethanolamine (dihexadec-9enoyl, n-C16:1) -> 2 S-Adenosyl-L-homocysteine + Cyclopropane phosphatidylethanolamine (dihexadec-9,10-cyclo-anoyl, n-C16:0 cyclo) + 2 H+ in the cytosol. Cyclopropane fatty acid synthase (Phosphatidylethanolamine, n-C16:0) (EC 2.1.1.79), encoded by cfa.
- H2O + 1,2-dihexadec-9-enoyl-sn-glycerol 3-phosphate -> 1,2-Diacyl-sn-glycerol (dihexadec-9-enoyl, n-C16:1) + Phosphate in the cytosol. Phosphatidate phosphatase (n-C16:1), encoded by pgpB.
- 1,2-Diacyl-sn-glycerol (dihexadec-9-enoyl, n-C16:1) + ATP -> ADP + H+ + 1,2-dihexadec-9-enoyl-sn-glycerol 3-phosphate in the cytosol. Diacylglycerol kinase (n-C16:1), encoded by dgkA.
- Glycerol 3-phosphate + Octadecanoyl-phosphate (n-C18:0) -> 1-octadecanoyl-sn-glycerol 3-phosphate + H+ + Phosphate in the cytosol. Acyl-phosphate:glycerol-3-phosphate acyltransferase (C18:0), encoded by SbBS512_E3490.
- 1-octadecanoyl-sn-glycerol 3-phosphate + Octadecanoyl-ACP (n-C18:0ACP) -> Acyl carrier protein + 1,2-dioctadecanoyl-sn-glycerol 3-phosphate in the cytosol. 1-octadecanoyl-sn-glycerol 3-phosphate O-acyltransferase (n-C18:0) (EC 2.3.1.51), encoded by plsC.
- CTP + H+ + 1,2-dioctadecanoyl-sn-glycerol 3-phosphate -> CDP-1,2-dioctadecanoylglycerol + Diphosphate in the cytosol. CDP-diacylglycerol synthetase (n-C18:0) (EC 2.7.7.41), encoded by cdsA1.
- CDP-1,2-dioctadecanoylglycerol + Glycerol 3-phosphate -> CMP + H+ + Phosphatidylglycerophosphate (dioctadecanoyl, n-C18:0) in the cytosol. Phosphatidylglycerol synthase (n-C18:0) (EC 2.7.8.5), encoded by pgsA.
- H2O + Phosphatidylglycerophosphate (dioctadecanoyl, n-C18:0) -> Phosphatidylglycerol (dioctadecanoyl, n-C18:0) + Phosphate in the cytosol. Phosphatidylglycerol phosphate phosphatase (n-C18:0) (EC 3.1.3.27), encoded by pgpA or pgpB.
- 2-Acyl-sn-glycero-3-phosphoglycerol (n-C18:0) + Phosphatidylglycerol (dioctadecanoyl, n-C18:0) -> Acyl phosphatidylglycerol (n-C18:0) + Glycerophosphoglycerol in the cytosol. Lysophospholipase L2 (acyltransferase, 2-acyl-glycerophosphoglycerol, n-C18:0), encoded by pldB.
- 2-Acyl-sn-glycero-3-phosphoethanolamine (n-C18:0) + Phosphatidylglycerol (dioctadecanoyl, n-C18:0) -> Acyl phosphatidylglycerol (n-C18:0) + Sn-Glycero-3-phosphoethanolamine in the cytosol. Lysophospholipase L2 (acyltransferase, 2-acyl-glycerophosphoethanolamine, n-C18:0), encoded by pldB.
- CDP-1,2-dioctadecanoylglycerol + L-Serine -> CMP + H+ + Phosphatidylserine (dioctadecanoyl, n-C18:0) in the cytosol. Phosphatidylserine syntase (n-C18:0) (EC 2.7.8.8), encoded by pssA.
- H+ + Phosphatidylserine (dioctadecanoyl, n-C18:0) -> CO2 + Phosphatidylethanolamine (dioctadecanoyl, n-C18:0) in the cytosol. Phosphatidylserine decarboxylase (n-C18:0) (EC 4.1.1.65), encoded by psd.
- H2O + 1,2-dioctadecanoyl-sn-glycerol 3-phosphate -> 1,2-Diacyl-sn-glycerol (dioctadecanoyl, n-C18:0) + Phosphate in the cytosol. Phosphatidate phosphatase (n-C18:0), encoded by pgpB.
- 1,2-Diacyl-sn-glycerol (dioctadecanoyl, n-C18:0) + ATP -> ADP + H+ + 1,2-dioctadecanoyl-sn-glycerol 3-phosphate in the cytosol. Diacylglycerol kinase (n-C18:0), encoded by dgkA.
- Glycerol 3-phosphate + Octadecanoyl-phosphate (n-C18:1) -> 1-octadec-11-enoyl-sn-glycerol 3-phosphate + H+ + Phosphate in the cytosol. Acyl-phosphate:glycerol-3-phosphate acyltransferase (C18:1), encoded by SbBS512_E3490.
- 1-octadec-11-enoyl-sn-glycerol 3-phosphate + Cis-octadec-11-enoyl-[acyl-carrier protein] (n-C18:1) -> Acyl carrier protein + 1,2-dioctadec-11-enoyl-sn-glycerol 3-phosphate in the cytosol. 1-octadec-7-enoyl-sn-glycerol 3-phosphate O-acyltransferase (n-C18:1) (EC 2.3.1.51), encoded by plsC.
- CTP + H+ + 1,2-dioctadec-11-enoyl-sn-glycerol 3-phosphate -> CDP-1,2-dioctadec-11-enoylglycerol + Diphosphate in the cytosol. CDP-diacylglycerol synthetase (n-C18:1) (EC 2.7.7.41), encoded by cdsA1.
- CDP-1,2-dioctadec-11-enoylglycerol + Glycerol 3-phosphate -> CMP + H+ + Phosphatidylglycerophosphate (dioctadec-11-enoyl, n-C18:1) in the cytosol. Phosphatidylglycerol synthase (n-C18:1) (EC 2.7.8.5), encoded by pgsA.
- H2O + Phosphatidylglycerophosphate (dioctadec-11-enoyl, n-C18:1) -> Phosphatidylglycerol (dioctadec-11-enoyl, n-C18:1) + Phosphate in the cytosol. Phosphatidylglycerol phosphate phosphatase (n-C18:1) (EC 3.1.3.27), encoded by pgpB or pgpA.
- 2 S-Adenosyl-L-methionine + Phosphatidylglycerol (dioctadec-11-enoyl, n-C18:1) -> 2 S-Adenosyl-L-homocysteine + Cyclopropane phosphatidylglycerol (dioctadec-11,12-cyclo-anoyl, n-C18:0 cyclo) + 2 H+ in the cytosol. Cyclopropane fatty acid synthase (Phosphatidylglycerol, n-C18:0) (EC 2.1.1.79), encoded by cfa.
- 2-Acyl-sn-glycero-3-phosphoglycerol (n-C18:1) + Phosphatidylglycerol (dioctadec-11-enoyl, n-C18:1) -> Acyl phosphatidylglycerol (n-C18:1) + Glycerophosphoglycerol in the cytosol. Lysophospholipase L2 (acyltransferase, 2-acyl-glycerophosphoglycerol, n-C18:1), encoded by pldB.
- 2-Acyl-sn-glycero-3-phosphoethanolamine (n-C18:1) + Phosphatidylglycerol (dioctadec-11-enoyl, n-C18:1) -> Acyl phosphatidylglycerol (n-C18:1) + Sn-Glycero-3-phosphoethanolamine in the cytosol. Lysophospholipase L2 (acyltransferase, 2-acyl-glycerophosphoethanolamine, n-C18:1), encoded by pldB.
- CDP-1,2-dioctadec-11-enoylglycerol + L-Serine -> CMP + H+ + Phosphatidylserine (dioctadec-11-enoyl, n-C18:1) in the cytosol. Phosphatidylserine syntase (n-C18:1) (EC 2.7.8.8), encoded by pssA.
- H+ + Phosphatidylserine (dioctadec-11-enoyl, n-C18:1) -> CO2 + Phosphatidylethanolamine (dioctadec-11-enoyl, n-C18:1) in the cytosol. Phosphatidylserine decarboxylase (n-C18:1) (EC 4.1.1.65), encoded by psd.
- 2 S-Adenosyl-L-methionine + Phosphatidylethanolamine (dioctadec-11-enoyl, n-C18:1) -> 2 S-Adenosyl-L-homocysteine + Cyclopropane phosphatidylethanolamine (dioctadec-11,12-cyclo-anoyl, n-C18:0 cyclo) + 2 H+ in the cytosol. Cyclopropane fatty acid synthase (Phosphatidylethanolamine, n-C18:0) (EC 2.1.1.79), encoded by cfa.
- H2O + 1,2-dioctadec-11-enoyl-sn-glycerol 3-phosphate -> 1,2-Diacyl-sn-glycerol (dioctadec-11-enoyl, n-C18:1) + Phosphate in the cytosol. Phosphatidate phosphatase (n-C18:1), encoded by pgpB.
- 1,2-Diacyl-sn-glycerol (dioctadec-11-enoyl, n-C18:1) + ATP -> ADP + H+ + 1,2-dioctadec-11-enoyl-sn-glycerol 3-phosphate in the cytosol. Diacylglycerol kinase (n-C18:1), encoded by dgkA.
- Dodecanoyl-ACP (n-C12:0ACP) + Glycerol 3-phosphate -> 1-dodecanoyl-sn-glycerol 3-phosphate + Acyl carrier protein in the cytosol. Glycerol-3-phosphate acyltransferase (C12:0) (EC 2.3.1.15), encoded by acpP and plsB.
- Glycerol 3-phosphate + Myristoyl-ACP (n-C14:0ACP) -> 1-tetradecanoyl-sn-glycerol 3-phosphate + Acyl carrier protein in the cytosol. Glycerol-3-phosphate acyltransferase (C14:0) (EC 2.3.1.15), encoded by acpP and plsB.
- Glycerol 3-phosphate + Cis-tetradec-7-enoyl-[acyl-carrier protein] (n-C14:1) -> 1-tetradec-7-enoyl-sn-glycerol 3-phosphate + Acyl carrier protein in the cytosol. Glycerol-3-phosphate acyltransferase (C14:1) (EC 2.3.1.15), encoded by acpP and plsB.
- Glycerol 3-phosphate + Palmitoyl-ACP (n-C16:0ACP) -> 1-hexadecanoyl-sn-glycerol 3-phosphate + Acyl carrier protein in the cytosol. Glycerol-3-phosphate acyltransferase (C16:0) (EC 2.3.1.15), encoded by acpP and plsB.
- Glycerol 3-phosphate + Cis-hexadec-9-enoyl-[acyl-carrier protein] (n-C16:1) -> 1-hexadec-9-enoyl-sn-glycerol 3-phosphate + Acyl carrier protein in the cytosol. Glycerol-3-phosphate acyltransferase (C16:1) (EC 2.3.1.15), encoded by acpP and plsB.
- Glycerol 3-phosphate + Octadecanoyl-ACP (n-C18:0ACP) -> 1-octadecanoyl-sn-glycerol 3-phosphate + Acyl carrier protein in the cytosol. Glycerol-3-phosphate acyltransferase (C18:0) (EC 2.3.1.15), encoded by acpP and plsB.
- Glycerol 3-phosphate + Cis-octadec-11-enoyl-[acyl-carrier protein] (n-C18:1) -> 1-octadec-11-enoyl-sn-glycerol 3-phosphate + Acyl carrier protein in the cytosol. Glycerol-3-phosphate acyltransferase (C18:1) (EC 2.3.1.15), encoded by acpP and plsB.
- 2-Acyl-sn-glycero-3-phosphoethanolamine (n-C14:0) + Phosphatidylglycerol (ditetradecanoyl, n-C14:0) -> Acyl phosphatidylglycerol (n-C14:0) + Sn-Glycero-3-phosphoethanolamine in the cytosol. Lysophospholipase L2 (acyltransferase, 2-acyl-glycerophosphoethanolamine, n-C14:0), encoded by pldB.
- CDP-1,2-ditetradecanoylglycerol + L-Serine -> CMP + H+ + Phosphatidylserine (ditetradecanoyl, n-C14:0) in the cytosol. Phosphatidylserine syntase (n-C14:0), encoded by pssA.
- H+ + Phosphatidylserine (ditetradecanoyl, n-C14:0) -> CO2 + Phosphatidylethanolamine (ditetradecanoyl, n-C14:0) in the cytosol. Phosphatidylserine decarboxylase (n-C14:0), encoded by psd.
- H2O + 1,2-ditetradecanoyl-sn-glycerol 3-phosphate -> 1,2-Diacyl-sn-glycerol (ditetradecanoyl, n-C14:0) + Phosphate in the cytosol. Phosphatidate phosphatase (n-C14:0), encoded by pgpB.
- 1,2-Diacyl-sn-glycerol (ditetradecanoyl, n-C14:0) + ATP -> ADP + H+ + 1,2-ditetradecanoyl-sn-glycerol 3-phosphate in the cytosol. Diacylglycerol kinase (n-C14:0), encoded by dgkA.
- 2-Acyl-sn-glycero-3-phosphoglycerol (n-C12:0) + Phosphatidylglycerol (didodecanoyl, n-C12:0) -> Acyl phosphatidylglycerol (n-C12:0) + Glycerophosphoglycerol in the cytosol. Lysophospholipase L2 (acyltransferase, 2-acyl-glycerophosphoglycerol, n-C12:0), encoded by pldB.
- CDP-1,2-didodecanoylglycerol + L-Serine -> CMP + H+ + Phosphatidylserine (didodecanoyl, n-C12:0) in the cytosol. Phosphatidylserine syntase (n-C12:0) (EC 2.7.8.8), encoded by pssA.
- H+ + Phosphatidylserine (didodecanoyl, n-C12:0) -> CO2 + Phosphatidylethanolamine (didodecanoyl, n-C12:0) in the cytosol. Phosphatidylserine decarboxylase (n-C12:0) (EC 4.1.1.65), encoded by psd.
- H2O + 1,2-didodecanoyl-sn-glycerol 3-phosphate -> 1,2-Diacyl-sn-glycerol (didodecanoyl, n-C12:0) + Phosphate in the cytosol. Phosphatidate phosphatase (n-C12:0), encoded by pgpB.
- 1,2-Diacyl-sn-glycerol (didodecanoyl, n-C12:0) + ATP -> ADP + H+ + 1,2-didodecanoyl-sn-glycerol 3-phosphate in the cytosol. Diacylglycerol kinase (n-C12:0), encoded by dgkA.
- Dodecanoly-phosphate (n-C12:0) + H2O -> Dodecanoate (n-C12:0) + 2 H+ + Phosphate in the cytosol. Acylphosphatase (C12:0), encoded by SbBS512_E2346.
- 2-Acyl-sn-glycero-3-phosphoethanolamine (n-C12:0) + ATP + Dodecanoate (n-C12:0) -> AMP + Phosphatidylethanolamine (didodecanoyl, n-C12:0) + Diphosphate in the cytosol. 2-acyl-glycerophospho-ethanolamine acyltransferase (n-C12:0), encoded by aas.
- 2-Acyl-sn-glycero-3-phosphoglycerol (n-C12:0) + ATP + Dodecanoate (n-C12:0) -> AMP + Phosphatidylglycerol (didodecanoyl, n-C12:0) + Diphosphate in the cytosol. 2-acyl-glycerophospho-glycerol acyltransferase (n-C12:0), encoded by aas.
- H+ + Myristoyl-ACP (n-C14:0ACP) + Phosphate -> Acyl carrier protein + Tetradecanoyl-phosphate (n-C14:0) in the cytosol. Acyl-(acyl carrier protein):phosphate acyltransferase (C14:0), encoded by acpP and plsX.
- H2O + Tetradecanoyl-phosphate (n-C14:0) -> 2 H+ + Phosphate + Tetradecanoate (n-C14:0) in the cytosol. Acylphosphatase (C14:0), encoded by SbBS512_E2346.
- 2-Acyl-sn-glycero-3-phosphoethanolamine (n-C14:0) + ATP + Tetradecanoate (n-C14:0) -> AMP + Phosphatidylethanolamine (ditetradecanoyl, n-C14:0) + Diphosphate in the cytosol. 2-acyl-glycerophospho-ethanolamine acyltransferase (n-C14:0), encoded by aas.
- 2-Acyl-sn-glycero-3-phosphoglycerol (n-C14:0) + ATP + Tetradecanoate (n-C14:0) -> AMP + Phosphatidylglycerol (ditetradecanoyl, n-C14:0) + Diphosphate in the cytosol. 2-acyl-glycerophospho-glycerol acyltransferase (n-C14:0), encoded by aas.
- H+ + Phosphate + Cis-tetradec-7-enoyl-[acyl-carrier protein] (n-C14:1) -> Acyl carrier protein + Tetradecanoyl-phosphate (n-C14:1) in the cytosol. Acyl-(acyl carrier protein):phosphate acyltransferase (C14:1), encoded by acpP and plsX.
- H2O + Tetradecanoyl-phosphate (n-C14:1) -> 2 H+ + Phosphate + Tetradecenoate (n-C14:1) in the cytosol. Acylphosphatase (C14:1), encoded by SbBS512_E2346.
- 2-Acyl-sn-glycero-3-phosphoethanolamine (n-C14:1) + ATP + Tetradecenoate (n-C14:1) -> AMP + Phosphatidylethanolamine (ditetradec-7-enoyl, n-C14:1) + Diphosphate in the cytosol. 2-acyl-glycerophospho-ethanolamine acyltransferase (n-C14:1), encoded by aas.
- 2-Acyl-sn-glycero-3-phosphoglycerol (n-C14:1) + ATP + Tetradecenoate (n-C14:1) -> AMP + Phosphatidylglycerol (ditetradec-7-enoyl, n-C14:1) + Diphosphate in the cytosol. 2-acyl-glycerophospho-glycerol acyltransferase (n-C14:1), encoded by aas.
- H+ + Palmitoyl-ACP (n-C16:0ACP) + Phosphate -> Acyl carrier protein + Hexadecanoyl-phosphate (n-C16:0) in the cytosol. Acyl-(acyl carrier protein):phosphate acyltransferase (C16:0), encoded by acpP and plsX.
- H2O + Hexadecanoyl-phosphate (n-C16:0) -> 2 H+ + Hexadecanoate (n-C16:0) + Phosphate in the cytosol. Acylphosphatase (C16:0), encoded by SbBS512_E2346.
- 2-Acyl-sn-glycero-3-phosphoethanolamine (n-C16:0) + ATP + Hexadecanoate (n-C16:0) -> AMP + Phosphatidylethanolamine (dihexadecanoyl, n-C16:0) + Diphosphate in the cytosol. 2-acyl-glycerophospho-ethanolamine acyltransferase (n-C16:0) (EC 2.3.1.40), encoded by aas.
- 2-Acyl-sn-glycero-3-phosphoglycerol (n-C16:0) + ATP + Hexadecanoate (n-C16:0) -> AMP + Phosphatidylglycerol (dihexadecanoyl, n-C16:0) + Diphosphate in the cytosol. 2-acyl-glycerophospho-glycerol acyltransferase (n-C16:0), encoded by aas.
- H+ + Cis-hexadec-9-enoyl-[acyl-carrier protein] (n-C16:1) + Phosphate -> Acyl carrier protein + Hexadecanoyl-phosphate (n-C16:1) in the cytosol. Acyl-(acyl carrier protein):phosphate acyltransferase (C16:1), encoded by acpP and plsX.
- H2O + Hexadecanoyl-phosphate (n-C16:1) -> 2 H+ + Hexadecenoate (n-C16:1) + Phosphate in the cytosol. Acylphosphatase (C16:1), encoded by SbBS512_E2346.
- 2-Acyl-sn-glycero-3-phosphoethanolamine (n-C16:1) + ATP + Hexadecenoate (n-C16:1) -> AMP + Phosphatidylethanolamine (dihexadec-9enoyl, n-C16:1) + Diphosphate in the cytosol. 2-acyl-glycerophospho-ethanolamine acyltransferase (n-C16:1), encoded by aas.
- 2-Acyl-sn-glycero-3-phosphoglycerol (n-C16:1) + ATP + Hexadecenoate (n-C16:1) -> AMP + Phosphatidylglycerol (dihexadec-9-enoyl, n-C16:1) + Diphosphate in the cytosol. 2-acyl-glycerophospho-glycerol acyltransferase (n-C16:1), encoded by aas.
- H+ + Octadecanoyl-ACP (n-C18:0ACP) + Phosphate -> Acyl carrier protein + Octadecanoyl-phosphate (n-C18:0) in the cytosol. Acyl-(acyl carrier protein):phosphate acyltransferase (C18:0), encoded by acpP and plsX.
- H2O + Octadecanoyl-phosphate (n-C18:0) -> 2 H+ + Octadecanoate (n-C18:0) + Phosphate in the cytosol. Acylphosphatase (C18:0), encoded by SbBS512_E2346.
- 2-Acyl-sn-glycero-3-phosphoethanolamine (n-C18:0) + ATP + Octadecanoate (n-C18:0) -> AMP + Phosphatidylethanolamine (dioctadecanoyl, n-C18:0) + Diphosphate in the cytosol. 2-acyl-glycerophospho-ethanolamine acyltransferase (n-C18:0) (EC 2.3.1.40), encoded by aas.
- 2-Acyl-sn-glycero-3-phosphoglycerol (n-C18:0) + ATP + Octadecanoate (n-C18:0) -> AMP + Phosphatidylglycerol (dioctadecanoyl, n-C18:0) + Diphosphate in the cytosol. 2-acyl-glycerophospho-glycerol acyltransferase (n-C18:0), encoded by aas.
- H+ + Cis-octadec-11-enoyl-[acyl-carrier protein] (n-C18:1) + Phosphate -> Acyl carrier protein + Octadecanoyl-phosphate (n-C18:1) in the cytosol. Acyl-(acyl carrier protein):phosphate acyltransferase (C18:1), encoded by acpP and plsX.
- H2O + Octadecanoyl-phosphate (n-C18:1) -> 2 H+ + Octadecenoate (n-C18:1) + Phosphate in the cytosol. Acylphosphatase (C18:1), encoded by SbBS512_E2346.
- 2-Acyl-sn-glycero-3-phosphoethanolamine (n-C18:1) + ATP + Octadecenoate (n-C18:1) -> AMP + Phosphatidylethanolamine (dioctadec-11-enoyl, n-C18:1) + Diphosphate in the cytosol. 2-acyl-glycerophospho-ethanolamine acyltransferase (n-C18:1), encoded by aas.
- 2-Acyl-sn-glycero-3-phosphoglycerol (n-C18:1) + ATP + Octadecenoate (n-C18:1) -> AMP + Phosphatidylglycerol (dioctadec-11-enoyl, n-C18:1) + Diphosphate in the cytosol. 2-acyl-glycerophospho-glycerol acyltransferase (n-C18:1), encoded by aas.
- Acetol cytosol + H+ + Nicotinamide adenine dinucleotide - reduced -> (R)-Propane-1,2-diol + Nicotinamide adenine dinucleotide in the cytosol. Aldose reductase (acetol), encoded by gldA.
- Sn-Glycero-3-phosphocholine + H2O -> Choline + Glycerol 3-phosphate + H+ in the cytosol. Glycerophosphodiester phosphodiesterase (Glycerophosphocholine) (EC 3.1.4.46, 3.1.4.2), encoded by SbBS512_E3875.